Pathway: CTP biosynthesis via salvage pathway
Organism: Bacillus cereus (strain G9842)

Class: Pyrimidine metabolism

Sub-pathway: CTP from cytidine
Step 1 of 3: Uridine kinase, gene udk (BCG9842_B0736), UniProt B7IYN4, EC 2.7.1.48
  uridine + ATP = UMP + ADP + H(+) [RHEA:16825]
  cytidine + ATP = CMP + ADP + H(+) [RHEA:24674]
  Location: Cytoplasm
  Evidence for the pathway: by sequence model
